# VTA1, Vta1p (Saccharomyces cerevisiae S288c)

Lipid-related gene in the LIPID MAPS Proteome Database (LMP007538). Gene ID 850878. UniProt Q06263.

Synonyms: -
Alternate names: Vta1p
Function: Has a role in the formation of the multivesicular body (MVB). Required for the sorting of lipids to form intralumenal vesicles and for fluid-phase transport to the vacuole. Required for sorting the plasma membrane proteins STE2 and STE3 into the MVB. Acts a cofactor of VSP4, promotes the oligomerization of VPS4 and stimulates its ATPase activity by 6- to 8-fold. {ECO:0000269 PubMed:12953057, ECO:0000269 PubMed:14701806, ECO:0000269 PubMed:16505166, ECO:0000269 PubMed:16601096}.
Similarity: Belongs to the VTA1 family. {ECO:0000305}.
Subcellular Location: Cytoplasm. Endosome membrane; Peripheral membrane protein.
Subunit: Homodimer (in cytoplasm). Interacts with VPS4; the interaction requires the dimeric structure of VTA1; 6 homodimers of VTA1 appear to associate with the dodecameric VSP4 complex; the interaction is ADP-dependent. Interacts with SNF7; the interaction requires DID2. Interacts with DID2. Interacts with VPS60; the interaction occurs at he endosomal membrane. {ECO:0000269 PubMed:12953057, ECO:0000269 PubMed:14701806, ECO:0000269 PubMed:15086794, ECO:0000269 PubMed:16505166, ECO:0000269 PubMed:16601096, ECO:0000269 PubMed:18032584, ECO:0000269 PubMed:18194651, ECO:0000269 PubMed:18194652, ECO:0000269 PubMed:18280501}.
KEGG pathways: Endocytosis
GO function: ATPase activator activity (IDA)
GO process: late endosome to vacuole transport (IMP); late endosome to vacuole transport via multivesicular body sorting pathway (IGI); lipid transport (IEA); positive regulation of ATPase activity (IDA); positive regulation of protein oligomerization (IDA); protein transport (IEA)
GO component: membrane (IEA); multivesicular body (IDA)
Domains: Vacuolar protein sorting-associate protein Vta1/Callose synthase, N-terminal domain